Pathway figure: NFKB signaling pathway was the most significant canonical pathway in HBMEC up-regulation
Paper: Plasmodium falciparum–infected erythrocytes induce NF-κB regulated inflammatory pathways in human cerebral endothelium. Abhai K. Tripathi, et al. Blood. 2009 Nov 5;114(19):4243-4252. PMC2925626, F3

Caption: NF-κB signaling pathway was the most significant canonical pathway in HBMEC up-regulation. Genes, differentially regulated in HBMECs in response to Pf-IRBC coincubation, were clustered into canonical pathways using Ingenuity tool (Ingenuity Systems). The NF-κB pathway was statistically most significant (P = .001). Colored genes were up-regulated in the presence of Pf-IRBC.
